Organism: Bos taurus
Type: enzyme
General function: Involved in potassium ion binding

Associated metabolites
Potassium

Protein: Potassium voltage-gated channel subfamily E member (gene KCNE4, UniProt A2VDV8, BMDBP02632)